Ortholog: perilipin-1
KEGG ortholog K08768
Symbol: PLIN1

Pathways
* PPAR signaling pathway (map03320)
* Apelin signaling pathway (map04371)
* Thermogenesis (map04714)
* Regulation of lipolysis in adipocytes (map04923)

Diseases
* Familial partial lipodystrophy (H00420)

Genes in model organisms
* Homo sapiens (human): PLIN1
* Mus musculus (house mouse): Plin1
* Rattus norvegicus (rat): Plin1
* Danio rerio (zebrafish): plin1

References
* Grahn TH et al. FSP27 and PLIN1 interaction promotes the formation of large lipid droplets in human adipocytes. Biochem Biophys Res Commun 432:296-301 (2013) doi:10.1016/j.bbrc.2013.01.113
* Nishiu J et al. Isolation and chromosomal mapping of the human homolog of perilipin (PLIN), a rat adipose tissue-specific gene, by differential display method. Genomics 48:254-7 (1998) PMID:9521880
